Organism: Cytophaga hutchinsonii (strain ATCC 33406 / DSM 1761 / CIP 103989 / NBRC 15051 / NCIMB 9469 / D465)

Sub-pathway: dUMP from dCTP
Step 1 of 1: dCTP deaminase, dUMP-forming, gene dcd (CHU_2002), UniProt Q11TJ6, EC 3.5.4.30
  dCTP + 2 H2O = dUMP + NH4(+) + diphosphate [RHEA:19205]
  Evidence for the pathway: by sequence model

Sub-pathway: dUMP from dCTP (dUTP route)
Step 2 of 2: Deoxyuridine 5'-triphosphate nucleotidohydrolase, gene dut (CHU_0019), UniProt Q11Z53, EC 3.6.1.23
  dUTP + H2O = dUMP + diphosphate + H(+) [RHEA:10248]
  Cofactors: Mg(2+)
  Function: This enzyme is involved in nucleotide metabolism: it produces dUMP, the immediate precursor of thymidine nucleotides and it decreases the intracellular concentration of dUTP so that uracil cannot be incorporated into DNA.
  Evidence for the pathway: by sequence model

Pathway: dUMP biosynthesis (pyrimidine metabolism) in Cytophaga hutchinsonii (strain ATCC 33406 / DSM 1761 / CIP 103989 / NBRC 15051 / NCIMB 9469 / D465).
